MNXR198414: acyl-CoA oxidase

Reaction: butanoyl-CoA (MNXM1104300) + 4 H(+) (MNXM1) + O2 (MNXM735438) = but-2-enoyl-CoA (MNXM1363935) + H2O2 (MNXM732620)
Mass and charge balanced.
EC numbers: 1.3.3.6 (acyl-CoA oxidase)

The same reaction in each source database:
- SABIO-RK 9597: O2 + Butanoyl-CoA = H2O2 + Crotonoyl-CoA
